JWS Online model praestgaard3


A kinetic model for the burst phase of processive cellulases.

  • Eigil Praestgaard
  • Jens Elmerdahl
  • Leigh Murphy
  • Søren Nymand
  • KC McFarland
  • Kim Borch
  • Peter Westh
FEBS J. 2011; 278 (9): 1547-1560
Abstract
Cellobiohydrolases (exocellulases) hydrolyze cellulose processively, i.e. by sequential cleaving of soluble sugars from one end of a cellulose strand. Their activity generally shows an initial burst, followed by a pronounced slowdown, even when substrate is abundant and product accumulation is negligible. Here, we propose an explicit kinetic model for this behavior, which uses classical burst phase theory as the starting point. The model is tested against calorimetric measurements of the activity of the cellobiohydrolase Cel7A from Trichoderma reesei on amorphous cellulose. A simple version of the model, which can be solved analytically, shows that the burst and slowdown can be explained by the relative rates of the sequential reactions in the hydrolysis process and the occurrence of obstacles for the processive movement along the cellulose strand. More specifically, the maximum enzyme activity reflects a balance between a rapid processive movement, on the one hand, and a slow release of enzyme which is stalled by obstacles, on the other. This model only partially accounts for the experimental data, and we therefore also test a modified version that takes into account random enzyme inactivation. This approach generally accounts well for the initial time course (approximately 1 h) of the hydrolysis. We suggest that the models will be useful in attempts to rationalize the initial kinetics of processive cellulases, and demonstrate their application to some open questions, including the effect of repeated enzyme dosages and the 'double exponential decay' in the rate of cellulolysis.

Compartments (id, dimensions, size)
default_compartment 3.0 1.0
Species (id, initial quantity, compartment)
c 0.0
c150 20.0
cn 0.0
e 0.05
ec1 0.0
ec10 0.0
ec100 0.0
ec101 0.0
ec102 0.0
ec103 0.0
ec104 0.0
ec105 0.0
ec106 0.0
ec107 0.0
ec108 0.0
ec109 0.0
ec11 0.0
ec110 0.0
ec111 0.0
ec112 0.0
ec113 0.0
ec114 0.0
ec115 0.0
ec116 0.0
ec117 0.0
ec118 0.0
ec119 0.0
ec12 0.0
ec120 0.0
ec121 0.0
ec122 0.0
ec123 0.0
ec124 0.0
ec125 0.0
ec126 0.0
ec127 0.0
ec128 0.0
ec129 0.0
ec13 0.0
ec130 0.0
ec131 0.0
ec132 0.0
ec133 0.0
ec134 0.0
ec135 0.0
ec136 0.0
ec137 0.0
ec138 0.0
ec139 0.0
ec14 0.0
ec140 0.0
ec141 0.0
ec142 0.0
ec143 0.0
ec144 0.0
ec145 0.0
ec146 0.0
ec147 0.0
ec148 0.0
ec149 0.0
ec15 0.0
ec150 0.0
ec16 0.0
ec17 0.0
ec18 0.0
ec19 0.0
ec2 0.0
ec20 0.0
ec21 0.0
ec22 0.0
ec23 0.0
ec24 0.0
ec25 0.0
ec26 0.0
ec27 0.0
ec28 0.0
ec29 0.0
ec3 0.0
ec30 0.0
ec31 0.0
ec32 0.0
ec33 0.0
ec34 0.0
ec35 0.0
ec36 0.0
ec37 0.0
ec38 0.0
ec39 0.0
ec4 0.0
ec40 0.0
ec41 0.0
ec42 0.0
ec43 0.0
ec44 0.0
ec45 0.0
ec46 0.0
ec47 0.0
ec48 0.0
ec49 0.0
ec5 0.0
ec50 0.0
ec51 0.0
ec52 0.0
ec53 0.0
ec54 0.0
ec55 0.0
ec56 0.0
ec57 0.0
ec58 0.0
ec59 0.0
ec6 0.0
ec60 0.0
ec61 0.0
ec62 0.0
ec63 0.0
ec64 0.0
ec65 0.0
ec66 0.0
ec67 0.0
ec68 0.0
ec69 0.0
ec7 0.0
ec70 0.0
ec71 0.0
ec72 0.0
ec73 0.0
ec74 0.0
ec75 0.0
ec76 0.0
ec77 0.0
ec78 0.0
ec79 0.0
ec8 0.0
ec80 0.0
ec81 0.0
ec82 0.0
ec83 0.0
ec84 0.0
ec85 0.0
ec86 0.0
ec87 0.0
ec88 0.0
ec89 0.0
ec9 0.0
ec90 0.0
ec91 0.0
ec92 0.0
ec93 0.0
ec94 0.0
ec95 0.0
ec96 0.0
ec97 0.0
ec98 0.0
ec99 0.0
ecx 0.0

Reactions (id, equation, then rate law)
v_1 ec1 = ecx + c

k2*ec1
v_10 ec10 = ec9 + c

k2*ec10
v_100 ec100 = ec99 + c

k2*ec100
v_101 ec101 = ec100 + c

k2*ec101
v_102 ec102 = ec101 + c

k2*ec102
v_103 ec103 = ec102 + c

k2*ec103
v_104 ec104 = ec103 + c

k2*ec104
v_105 ec105 = ec104 + c

k2*ec105
v_106 ec106 = ec105 + c

k2*ec106
v_107 ec107 = ec106 + c

k2*ec107
v_108 ec108 = ec107 + c

k2*ec108
v_109 ec109 = ec108 + c

k2*ec109
v_11 ec11 = ec10 + c

k2*ec11
v_110 ec110 = ec109 + c

k2*ec110
v_111 ec111 = ec110 + c

k2*ec111
v_112 ec112 = ec111 + c

k2*ec112
v_113 ec113 = ec112 + c

k2*ec113
v_114 ec114 = ec113 + c

k2*ec114
v_115 ec115 = ec114 + c

k2*ec115
v_116 ec116 = ec115 + c

k2*ec116
v_117 ec117 = ec116 + c

k2*ec117
v_118 ec118 = ec117 + c

k2*ec118
v_119 ec119 = ec118 + c

k2*ec119
v_12 ec12 = ec11 + c

k2*ec12
v_120 ec120 = ec119 + c

k2*ec120
v_121 ec121 = ec120 + c

k2*ec121
v_122 ec122 = ec121 + c

k2*ec122
v_123 ec123 = ec122 + c

k2*ec123
v_124 ec124 = ec123 + c

k2*ec124
v_125 ec125 = ec124 + c

k2*ec125
v_126 ec126 = ec125 + c

k2*ec126
v_127 ec127 = ec126 + c

k2*ec127
v_128 ec128 = ec127 + c

k2*ec128
v_129 ec129 = ec128 + c

k2*ec129
v_13 ec13 = ec12 + c

k2*ec13
v_130 ec130 = ec129 + c

k2*ec130
v_131 ec131 = ec130 + c

k2*ec131
v_132 ec132 = ec131 + c

k2*ec132
v_133 ec133 = ec132 + c

k2*ec133
v_134 ec134 = ec133 + c

k2*ec134
v_135 ec135 = ec134 + c

k2*ec135
v_136 ec136 = ec135 + c

k2*ec136
v_137 ec137 = ec136 + c

k2*ec137
v_138 ec138 = ec137 + c

k2*ec138
v_139 ec139 = ec138 + c

k2*ec139
v_14 ec14 = ec13 + c

k2*ec14
v_140 ec140 = ec139 + c

k2*ec140
v_141 ec141 = ec140 + c

k2*ec141
v_142 ec142 = ec141 + c

k2*ec142
v_143 ec143 = ec142 + c

k2*ec143
v_144 ec144 = ec143 + c

k2*ec144
v_145 ec145 = ec144 + c

k2*ec145
v_146 ec146 = ec145 + c

k2*ec146
v_147 ec147 = ec146 + c

k2*ec147
v_148 ec148 = ec147 + c

k2*ec148
v_149 ec149 = ec148 + c

k2*ec149
v_15 ec15 = ec14 + c

k2*ec15
v_150 ec150 = ec149 + c

k2*ec150
v_151 ec1 = e + cn

k3*ec1
v_152 ec2 = e + cn

k3*ec2
v_153 ec3 = e + cn

k3*ec3
v_154 ec4 = e + cn

k3*ec4
v_155 ec5 = e + cn

k3*ec5
v_156 ec6 = e + cn

k3*ec6
v_157 ec7 = e + cn

k3*ec7
v_158 ec8 = e + cn

k3*ec8
v_159 ec9 = e + cn

k3*ec9
v_16 ec16 = ec15 + c

k2*ec16
v_160 ec10 = e + cn

k3*ec10
v_161 ec11 = e + cn

k3*ec11
v_162 ec12 = e + cn

k3*ec12
v_163 ec13 = e + cn

k3*ec13
v_164 ec14 = e + cn

k3*ec14
v_165 ec15 = e + cn

k3*ec15
v_166 ec16 = e + cn

k3*ec16
v_167 ec17 = e + cn

k3*ec17
v_168 ec18 = e + cn

k3*ec18
v_169 ec19 = e + cn

k3*ec19
v_17 ec17 = ec16 + c

k2*ec17
v_170 ec20 = e + cn

k3*ec20
v_171 ec21 = e + cn

k3*ec21
v_172 ec22 = e + cn

k3*ec22
v_173 ec23 = e + cn

k3*ec23
v_174 ec24 = e + cn

k3*ec24
v_175 ec25 = e + cn

k3*ec25
v_176 ec26 = e + cn

k3*ec26
v_177 ec27 = e + cn

k3*ec27
v_178 ec28 = e + cn

k3*ec28
v_179 ec29 = e + cn

k3*ec29
v_18 ec18 = ec17 + c

k2*ec18
v_180 ec30 = e + cn

k3*ec30
v_181 ec31 = e + cn

k3*ec31
v_182 ec32 = e + cn

k3*ec32
v_183 ec33 = e + cn

k3*ec33
v_184 ec34 = e + cn

k3*ec34
v_185 ec35 = e + cn

k3*ec35
v_186 ec36 = e + cn

k3*ec36
v_187 ec37 = e + cn

k3*ec37
v_188 ec38 = e + cn

k3*ec38
v_189 ec39 = e + cn

k3*ec39
v_19 ec19 = ec18 + c

k2*ec19
v_190 ec40 = e + cn

k3*ec40
v_191 ec41 = e + cn

k3*ec41
v_192 ec42 = e + cn

k3*ec42
v_193 ec43 = e + cn

k3*ec43
v_194 ec44 = e + cn

k3*ec44
v_195 ec45 = e + cn

k3*ec45
v_196 ec46 = e + cn

k3*ec46
v_197 ec47 = e + cn

k3*ec47
v_198 ec48 = e + cn

k3*ec48
v_199 ec49 = e + cn

k3*ec49
v_2 ec2 = ec1 + c

k2*ec2
v_20 ec20 = ec19 + c

k2*ec20
v_200 ec50 = e + cn

k3*ec50
v_201 ec51 = e + cn

k3*ec51
v_202 ec52 = e + cn

k3*ec52
v_203 ec53 = e + cn

k3*ec53
v_204 ec54 = e + cn

k3*ec54
v_205 ec55 = e + cn

k3*ec55
v_206 ec56 = e + cn

k3*ec56
v_207 ec57 = e + cn

k3*ec57
v_208 ec58 = e + cn

k3*ec58
v_209 ec59 = e + cn

k3*ec59
v_21 ec21 = ec20 + c

k2*ec21
v_210 ec60 = e + cn

k3*ec60
v_211 ec61 = e + cn

k3*ec61
v_212 ec62 = e + cn

k3*ec62
v_213 ec63 = e + cn

k3*ec63
v_214 ec64 = e + cn

k3*ec64
v_215 ec65 = e + cn

k3*ec65
v_216 ec66 = e + cn

k3*ec66
v_217 ec67 = e + cn

k3*ec67
v_218 ec68 = e + cn

k3*ec68
v_219 ec69 = e + cn

k3*ec69
v_22 ec22 = ec21 + c

k2*ec22
v_220 ec70 = e + cn

k3*ec70
v_221 ec71 = e + cn

k3*ec71
v_222 ec72 = e + cn

k3*ec72
v_223 ec73 = e + cn

k3*ec73
v_224 ec74 = e + cn

k3*ec74
v_225 ec75 = e + cn

k3*ec75
v_226 ec76 = e + cn

k3*ec76
v_227 ec77 = e + cn

k3*ec77
v_228 ec78 = e + cn

k3*ec78
v_229 ec79 = e + cn

k3*ec79
v_23 ec23 = ec22 + c

k2*ec23
v_230 ec80 = e + cn

k3*ec80
v_231 ec81 = e + cn

k3*ec81
v_232 ec82 = e + cn

k3*ec82
v_233 ec83 = e + cn

k3*ec83
v_234 ec84 = e + cn

k3*ec84
v_235 ec85 = e + cn

k3*ec85
v_236 ec86 = e + cn

k3*ec86
v_237 ec87 = e + cn

k3*ec87
v_238 ec88 = e + cn

k3*ec88
v_239 ec89 = e + cn

k3*ec89
v_24 ec24 = ec23 + c

k2*ec24
v_240 ec90 = e + cn

k3*ec90
v_241 ec91 = e + cn

k3*ec91
v_242 ec92 = e + cn

k3*ec92
v_243 ec93 = e + cn

k3*ec93
v_244 ec94 = e + cn

k3*ec94
v_245 ec95 = e + cn

k3*ec95
v_246 ec96 = e + cn

k3*ec96
v_247 ec97 = e + cn

k3*ec97
v_248 ec98 = e + cn

k3*ec98
v_249 ec99 = e + cn

k3*ec99
v_25 ec25 = ec24 + c

k2*ec25
v_250 ec100 = e + cn

k3*ec100
v_251 ec101 = e + cn

k3*ec101
v_252 ec102 = e + cn

k3*ec102
v_253 ec103 = e + cn

k3*ec103
v_254 ec104 = e + cn

k3*ec104
v_255 ec105 = e + cn

k3*ec105
v_256 ec106 = e + cn

k3*ec106
v_257 ec107 = e + cn

k3*ec107
v_258 ec108 = e + cn

k3*ec108
v_259 ec109 = e + cn

k3*ec109
v_26 ec26 = ec25 + c

k2*ec26
v_260 ec110 = e + cn

k3*ec110
v_261 ec111 = e + cn

k3*ec111
v_262 ec112 = e + cn

k3*ec112
v_263 ec113 = e + cn

k3*ec113
v_264 ec114 = e + cn

k3*ec114
v_265 ec115 = e + cn

k3*ec115
v_266 ec116 = e + cn

k3*ec116
v_267 ec117 = e + cn

k3*ec117
v_268 ec118 = e + cn

k3*ec118
v_269 ec119 = e + cn

k3*ec119
v_27 ec27 = ec26 + c

k2*ec27
v_270 ec120 = e + cn

k3*ec120
v_271 ec121 = e + cn

k3*ec121
v_272 ec122 = e + cn

k3*ec122
v_273 ec123 = e + cn

k3*ec123
v_274 ec124 = e + cn

k3*ec124
v_275 ec125 = e + cn

k3*ec125
v_276 ec126 = e + cn

k3*ec126
v_277 ec127 = e + cn

k3*ec127
v_278 ec128 = e + cn

k3*ec128
v_279 ec129 = e + cn

k3*ec129
v_28 ec28 = ec27 + c

k2*ec28
v_280 ec130 = e + cn

k3*ec130
v_281 ec131 = e + cn

k3*ec131
v_282 ec132 = e + cn

k3*ec132
v_283 ec133 = e + cn

k3*ec133
v_284 ec134 = e + cn

k3*ec134
v_285 ec135 = e + cn

k3*ec135
v_286 ec136 = e + cn

k3*ec136
v_287 ec137 = e + cn

k3*ec137
v_288 ec138 = e + cn

k3*ec138
v_289 ec139 = e + cn

k3*ec139
v_29 ec29 = ec28 + c

k2*ec29
v_290 ec140 = e + cn

k3*ec140
v_291 ec141 = e + cn

k3*ec141
v_292 ec142 = e + cn

k3*ec142
v_293 ec143 = e + cn

k3*ec143
v_294 ec144 = e + cn

k3*ec144
v_295 ec145 = e + cn

k3*ec145
v_296 ec146 = e + cn

k3*ec146
v_297 ec147 = e + cn

k3*ec147
v_298 ec148 = e + cn

k3*ec148
v_299 ec149 = e + cn

k3*ec149
v_3 ec3 = ec2 + c

k2*ec3
v_30 ec30 = ec29 + c

k2*ec30
v_300 ec150 = e + cn

k3*ec150
v_301 ecx = e + cn

k3*ecx
v_302 v_302 e + c150 = ec150

k1f*c150*e
v_303 v_303 cn = c150

k2*(ec1 + ec2 + ec3 + ec4 + ec5 + ec6 + ec7 + ec8 + ec9 + ec10 + ec11 + ec12 + ec13 + ec14 + ec15 + ec16 + ec17 + ec18 + ec19 + ec20 + ec21 + ec22 + ec23 + ec24 + ec25 + ec26 + ec27 + ec28 + ec29 + ec30 + ec31 + ec32 + ec33 + ec34 + ec35 + ec36 + ec37 + ec38 + ec39 + ec40 + ec41 + ec42 + ec43 + ec44 + ec45 + ec46 + ec47 + ec48 + ec49 + ec50 + ec51 + ec52 + ec53 + ec54 + ec55 + ec56 + ec57 + ec58 + ec59 + ec60 + ec61 + ec62 + ec63 + ec64 + ec65 + ec66 + ec67 + ec68 + ec69 + ec70 + ec71 + ec72 + ec73 + ec74 + ec75 + ec76 + ec77 + ec78 + ec79 + ec80 + ec81 + ec82 + ec83 + ec84 + ec85 + ec86 + ec87 + ec88 + ec89 + ec90 + ec91 + ec92 + ec93 + ec94 + ec95 + ec96 + ec97 + ec98 + ec99 + ec100 + ec101 + ec102 + ec103 + ec104 + ec105 + ec106 + ec107 + ec108 + ec109 + ec110 + ec111 + ec112 + ec113 + ec114 + ec115 + ec116 + ec117 + ec118 + ec119 + ec120 + ec121 + ec122 + ec123 + ec124 + ec125 + ec126 + ec127 + ec128 + ec129 + ec130 + ec131 + ec132 + ec133 + ec134 + ec135 + ec136 + ec137 + ec138 + ec139 + ec140 + ec141 + ec142 + ec143 + ec144 + ec145 + ec146 + ec147 + ec148 + ec149 + ec150) + k0*c
v_31 ec31 = ec30 + c

k2*ec31
v_32 ec32 = ec31 + c

k2*ec32
v_33 ec33 = ec32 + c

k2*ec33
v_34 ec34 = ec33 + c

k2*ec34
v_35 ec35 = ec34 + c

k2*ec35
v_36 ec36 = ec35 + c

k2*ec36
v_37 ec37 = ec36 + c

k2*ec37
v_38 ec38 = ec37 + c

k2*ec38
v_39 ec39 = ec38 + c

k2*ec39
v_4 ec4 = ec3 + c

k2*ec4
v_40 ec40 = ec39 + c

k2*ec40
v_41 ec41 = ec40 + c

k2*ec41
v_42 ec42 = ec41 + c

k2*ec42
v_43 ec43 = ec42 + c

k2*ec43
v_44 ec44 = ec43 + c

k2*ec44
v_45 ec45 = ec44 + c

k2*ec45
v_46 ec46 = ec45 + c

k2*ec46
v_47 ec47 = ec46 + c

k2*ec47
v_48 ec48 = ec47 + c

k2*ec48
v_49 ec49 = ec48 + c

k2*ec49
v_5 ec5 = ec4 + c

k2*ec5
v_50 ec50 = ec49 + c

k2*ec50
v_51 ec51 = ec50 + c

k2*ec51
v_52 ec52 = ec51 + c

k2*ec52
v_53 ec53 = ec52 + c

k2*ec53
v_54 ec54 = ec53 + c

k2*ec54
v_55 ec55 = ec54 + c

k2*ec55
v_56 ec56 = ec55 + c

k2*ec56
v_57 ec57 = ec56 + c

k2*ec57
v_58 ec58 = ec57 + c

k2*ec58
v_59 ec59 = ec58 + c

k2*ec59
v_6 ec6 = ec5 + c

k2*ec6
v_60 ec60 = ec59 + c

k2*ec60
v_61 ec61 = ec60 + c

k2*ec61
v_62 ec62 = ec61 + c

k2*ec62
v_63 ec63 = ec62 + c

k2*ec63
v_64 ec64 = ec63 + c

k2*ec64
v_65 ec65 = ec64 + c

k2*ec65
v_66 ec66 = ec65 + c

k2*ec66
v_67 ec67 = ec66 + c

k2*ec67
v_68 ec68 = ec67 + c

k2*ec68
v_69 ec69 = ec68 + c

k2*ec69
v_7 ec7 = ec6 + c

k2*ec7
v_70 ec70 = ec69 + c

k2*ec70
v_71 ec71 = ec70 + c

k2*ec71
v_72 ec72 = ec71 + c

k2*ec72
v_73 ec73 = ec72 + c

k2*ec73
v_74 ec74 = ec73 + c

k2*ec74
v_75 ec75 = ec74 + c

k2*ec75
v_76 ec76 = ec75 + c

k2*ec76
v_77 ec77 = ec76 + c

k2*ec77
v_78 ec78 = ec77 + c

k2*ec78
v_79 ec79 = ec78 + c

k2*ec79
v_8 ec8 = ec7 + c

k2*ec8
v_80 ec80 = ec79 + c

k2*ec80
v_81 ec81 = ec80 + c

k2*ec81
v_82 ec82 = ec81 + c

k2*ec82
v_83 ec83 = ec82 + c

k2*ec83
v_84 ec84 = ec83 + c

k2*ec84
v_85 ec85 = ec84 + c

k2*ec85
v_86 ec86 = ec85 + c

k2*ec86
v_87 ec87 = ec86 + c

k2*ec87
v_88 ec88 = ec87 + c

k2*ec88
v_89 ec89 = ec88 + c

k2*ec89
v_9 ec9 = ec8 + c

k2*ec9
v_90 ec90 = ec89 + c

k2*ec90
v_91 ec91 = ec90 + c

k2*ec91
v_92 ec92 = ec91 + c

k2*ec92
v_93 ec93 = ec92 + c

k2*ec93
v_94 ec94 = ec93 + c

k2*ec94
v_95 ec95 = ec94 + c

k2*ec95
v_96 ec96 = ec95 + c

k2*ec96
v_97 ec97 = ec96 + c

k2*ec97
v_98 ec98 = ec97 + c

k2*ec98
v_99 ec99 = ec98 + c

k2*ec99

Global parameters

Id Value
k0 0.0
k1f 0.002
k1r 0.002
k2 0.3
k3 0.002

Local parameters

Id Value Reaction

Assignment rules

Rate rules

Algebraic rules

Trigger Assignments